Automatic matches of the figure's words to Homo sapiens gene names (unchecked): FLG, DSC1, TGM1, DSG1, KLF5, ELF3, JUN, GRHL1, TP63, IRF6, FOS, FOXN1, NOTCH1, CCND1, BARX2, PITX1, CDKN2B, IVL, KRT1, KRT10, PAX6, DACH1, FOXQ1

Caption: IPA generated networks of transcription factors and differentiation markers. (A,B) Custom IPA networks were generated from selected lists of keratinocyte differentiation markers and transcription factors shown by transcriptional analysis to be altered by arsenite and antimonite treatments. Molecules in green were decreased in the datasets with darker shades indicating more suppression. Molecules in pink were increased in the dataset. Blue lines are predicted to lead to inhibition and orange lines to activation. Yellow lines indicate findings opposite to predictions, while black lines indicate no prediction of activation or suppression. The networks were generated through the use of Ingenuity Pathway Analysis version 2018 (QIAGEN Inc., https://www.qiagenbioinformatics.com/products/ingenuity-pathway-analysis).
Paper: Deducing signaling pathways from parallel actions of arsenite and antimonite in human epidermal keratinocytes. Marjorie A. Phillips, et al. Sci Rep. 2020;10:2890. PMC7031270, F6
Pathway figure: IPA generated networks of transcription factors and differentiation markers
